myo-Inositol polyphosphate
KEGG compound C11525

[Reactions]
Diphospho-myo-inositol polyphosphate + H2O <=> myo-Inositol polyphosphate + Orthophosphate (R05777, EC 3.6.1.52)

[Comment]
Generic compound in reaction hierarchy

[Cross-references]
PubChem: 13693
ChEBI: 18087
